Regulon: L19_leader regulon
Species: Macrococcus caseolyticus JCSC5402
Database: RegPrecise 3
Biological process: Ribosome biogenesis
Regulator family: RF00556
Regulog: L19_leader - Staphylococcaceae
Regulator type: RNA regulatory element
Size: 1 genes in 1 operons
Method: comparative genomics reconstruction; positions are relative to the first gene's start codon

Regulated operons:
Operon rplS
  Element: CTATGATCCGCTGAG... at -52 (score 29.6)
  rplS (MCCL_0824): LSU ribosomal protein L19p
